L-isoleucine biosynthetic process (GO:1901705), L-leucine biosynthetic process (GO:0009098)
Organism: Schizosaccharomyces pombe, Schizosaccharomyces pombe 972h-
Type: Gene Ontology causal activity model
Gene products: SPAC4G8.09, SPBC1604.04, SPMITTRNAILE.01, SPMITTRNAILE.02, SPMITTRNALEU.01, SPMITTRNALEU.02, alt1, eca39, ilv1, ilv3, ilv5, ilv6, ism1, lat1, leu1, leu2, leu3, oac1, tda1

Activities in causal order:
1. threonine deaminase activity, enabled by tda1 [biological aspect of ancestor, direct assay: GO_REF:0000033, PMID 4698209]
   threonine (located in mitochondrial matrix) => ammonium (located in mitochondrial matrix) + 2-oxobutanoate (located in mitochondrial matrix) [GO_REF:0000024]
   occurs in: mitochondrial matrix [GO_REF:0000111]
   part of: L-isoleucine biosynthetic process [GO_REF:0000033, PMID 4698209]
2. L-alanine:2-oxoglutarate transaminase activity, enabled by alt1 [sequence similarity: GO_REF:0000024]
   occurs in: mitochondrial matrix [GO_REF:0000111]
   output: pyruvate (located in mitochondrial matrix) [GO_REF:0000024]; L-glutamate(1-) (located in mitochondrial matrix) [GO_REF:0000024]
   part of: L-alanine catabolic process [GO_REF:0000111]
3. thiamine pyrophosphate transmembrane transporter activity, enabled by SPBC1604.04 [sequence similarity: GO_REF:0000024]
   thiamine(1+) diphosphate(3-) (located in cytosol) => thiamine(1+) diphosphate(3-) (located in mitochondrial matrix) [GO_REF:0000024]
   occurs in: mitochondrial inner membrane [GO_REF:0000033]
   part of: mitochondrial thiamine pyrophosphate transmembrane transport [GO_REF:0000024]
4. acetolactate synthase regulator activity, enabled by ilv6 [sequence similarity: PMID GO_REF:0000024]
   occurs in: mitochondrial matrix [GO_REF:0000033]
   part of: L-isoleucine biosynthetic process [GO_REF:0000024]
   directly positively regulates (+) step 5 (ilv1 acetolactate synthase activity) [sequence similarity: PMID GO_REF:0000024]
5. acetolactate synthase activity, enabled by ilv1 [biological aspect of ancestor, direct assay, genetic interaction: GO_REF:0000033, PMID 4698210, PMID 4821071, PMID 8299177]
   2-oxobutanoate (located in mitochondrial matrix) + pyruvate (located in mitochondrial matrix) => (2S)-2-hydroxy-2-methyl-3-oxobutanoate (located in mitochondrial matrix) [GO_REF:0000024, GO_REF:0000033, PMID 4698210, PMID 4821071, PMID 8299177]
   occurs in: mitochondrial matrix [GO_REF:0000111]
   part of: L-isoleucine biosynthetic process [GO_REF:0000033, PMID 4698210, PMID 8299177]
   small-molecule activator (+): thiamine(1+) diphosphate(3-) (located in mitochondrial matrix)
6. ketol-acid reductoisomerase activity, enabled by ilv5 [biological aspect of ancestor: GO_REF:0000033]
   input: (2S)-2-hydroxy-2-methyl-3-oxobutanoate (located in mitochondrial matrix) [GO_REF:0000033]
   occurs in: mitochondrial matrix [GO_REF:0000111]
   part of: L-isoleucine biosynthetic process [GO_REF:0000033]
   provides input for step 7 (ilv3 dihydroxy-acid dehydratase activity) [biological aspect of ancestor: GO_REF:0000033]
7. dihydroxy-acid dehydratase activity, enabled by ilv3 [biological aspect of ancestor, mutant phenotype: GO_REF:0000033, PMID 35325114]
   occurs in: mitochondrial matrix [GO_REF:0000111]
   output: 3-methyl-2-oxovalerate (located in mitochondrial matrix)
   part of: L-isoleucine biosynthetic process [PMID 35325114]
8. L-isoleucine:2-oxoglutarate transaminase activity, enabled by eca39 [genetic interaction: PMID 9483807]
   3-methyl-2-oxovalerate (located in mitochondrial matrix) => L-isoleucine zwitterion (located in mitochondrial matrix) [GO_REF:0000051, PMID 9483807]
   occurs in: mitochondrial matrix [PMID 9483807]
   part of: L-isoleucine biosynthetic process [PMID 9483807]
9. isoleucine-tRNA ligase activity, enabled by ism1 [biological aspect of ancestor: GO_REF:0000033]
   L-isoleucine zwitterion (located in mitochondrial matrix) + SPMITTRNAILE.01 + SPMITTRNAILE.02 => Ile-tRNA(Ile) [GO_REF:0000033]
   occurs in: mitochondrial matrix [GO_REF:0000111]
   part of: tRNA aminoacylation for mitochondrial protein translation [GO_REF:0000033]
10. acetolactate synthase regulator activity, enabled by ilv6 [sequence similarity: GO_REF:0000024]
   occurs in: mitochondrial matrix [GO_REF:0000033]
   part of: L-leucine biosynthetic process [GO_REF:0000024]
   directly positively regulates (+) step 11 (ilv1 acetolactate synthase activity) [sequence similarity: GO_REF:0000024]
11. acetolactate synthase activity, enabled by ilv1 [biological aspect of ancestor, direct assay, genetic interaction: GO_REF:0000033, PMID 4698210, PMID 4821071, PMID 8299177]
   pyruvate (located in mitochondrial matrix) => (S)-2-acetyl-2-hydroxybutanoate (located in mitochondrial matrix) [GO_REF:0000033, PMID 4698210, PMID 4821071, PMID 8299177]
   occurs in: mitochondrial matrix [GO_REF:0000111]
   part of: L-leucine biosynthetic process [PMID 8299177]
   small-molecule activator (+): thiamine(1+) diphosphate(3-) (located in mitochondrial matrix)
12. ketol-acid reductoisomerase activity, enabled by ilv5 [biological aspect of ancestor: GO_REF:0000033]
   (S)-2-acetyl-2-hydroxybutanoate (located in mitochondrial matrix) => (R)-2,3-dihydroxy-3-methylbutanoate (located in mitochondrial matrix) [GO_REF:0000033]
   occurs in: mitochondrial matrix [GO_REF:0000111]
   part of: L-leucine metabolic process [GO_REF:0000024]
13. dihydroxy-acid dehydratase activity, enabled by ilv3 [biological aspect of ancestor, mutant phenotype: GO_REF:0000033, PMID 35325114]
   input: (R)-2,3-dihydroxy-3-methylbutanoate (located in mitochondrial matrix) [GO_REF:0000033, PMID 35325114]
   occurs in: mitochondrial matrix [GO_REF:0000111]
   part of: L-leucine biosynthetic process [PMID 35325114]
   provides input for step 15 (leu3 2-isopropylmalate synthase activity) [biological aspect of ancestor, mutant phenotype: GO_REF:0000033, PMID 35325114]
14. dihydrolipoyllysine-residue acetyltransferase activity, enabled by lat1 [biological aspect of ancestor, sequence orthology: GO_REF:0000024, GO_REF:0000033]
   occurs in: mitochondrion [GO_REF:0000033, PMID 16823372]
   output: acetyl-CoA (located in mitochondrial matrix) [GO_REF:0000024, GO_REF:0000033]
   part of: pyruvate decarboxylation to acetyl-CoA [GO_REF:0000033]
15. 2-isopropylmalate synthase activity, enabled by leu3 [biological aspect of ancestor: GO_REF:0000033]
   acetyl-CoA (located in mitochondrial matrix) + 3-methyl-2-oxobutanoate (located in mitochondrial matrix) => (2S)-2-isopropylmalate(2-) (located in mitochondrial matrix)
   occurs in: mitochondrion [GO_REF:0000033, PMID 16823372]
   part of: L-leucine biosynthetic process [GO_REF:0000033, PMID 20657649]
16. isopropylmalate transmembrane transporter activity, enabled by oac1 [sequence orthology: GO_REF:0000024]
   (2S)-2-isopropylmalate(2-) (located in mitochondrial matrix) => (2S)-2-isopropylmalate(2-) (located in cytosol) [GO_REF:0000024]
   occurs in: mitochondrial inner membrane [GO_REF:0000024]
   part of: mitochondrial isopropylmalate transmembrane transport [GO_REF:0000024]
17. 3-isopropylmalate dehydratase activity, enabled by leu2 [sequence orthology: GO_REF:0000024]
   (2S)-2-isopropylmalate(2-) (located in cytosol) => (2R,3S)-3-isopropylmalate(2-) (located in cytosol) [GO_REF:0000024]
   occurs in: cytosol [GO_REF:0000024]
   part of: L-leucine biosynthetic process [PMID 17248775]
   provides input for step 19 (eca39 L-leucine:2-oxoglutarate transaminase activity) [sequence orthology: GO_REF:0000024]
18. 3-isopropylmalate dehydrogenase activity, enabled by leu1 [biological aspect of ancestor, genetic interaction: GO_REF:0000033, PMID 3063400]
   input: (2R,3S)-3-isopropylmalate(2-) (located in cytosol)
   occurs in: cytosol [GO_REF:0000033, PMID 16823372, PMID 3063400]
   part of: L-leucine biosynthetic process [GO_REF:0000033, PMID 3063400]
   provides input for step 19 (eca39 L-leucine:2-oxoglutarate transaminase activity) [biological aspect of ancestor, genetic interaction: GO_REF:0000033, PMID 3063400]
19. L-leucine:2-oxoglutarate transaminase activity, enabled by eca39 [genetic interaction: PMID 9483807]
   occurs in: cytosol [GO_REF:0000111]
   output: L-leucine (located in cytosol)
   part of: L-leucine biosynthetic process [GO_REF:0000033, PMID 9483807]
20. L-leucine transmembrane transporter activity, enabled by protein
   L-leucine (located in cytosol) => L-leucine zwitterion (located in mitochondrial matrix)
   occurs in: mitochondrial inner membrane
   part of: L-leucine transport
21. leucine-tRNA ligase activity, enabled by SPAC4G8.09 [biological aspect of ancestor: GO_REF:0000033]
   input: L-leucine zwitterion (located in mitochondrial matrix) [GO_REF:0000033]; SPMITTRNALEU.01; SPMITTRNALEU.02
   occurs in: mitochondrial matrix [GO_REF:0000111]
   part of: tRNA aminoacylation for protein translation [GO_REF:0000033]